# Congenital dyserythropoietic anemia
Organism: Homo sapiens
Source: UniProt keyword, keyword

Members (9):
CDAN1, CDIN1, HBB, KIF23, KLF1, LPIN2, RACGAP1, SEC23B, VPS4A